Organism: Arabidopsis thaliana

Receptors in cell-cell communication lists:
- PMR6 (Probable pectate lyase 13): listed by PlantPhoneDB; from STRING
- SYP132 (Syntaxin-132): listed by PlantPhoneDB; from IntAct; from BIOGRID

Ligand: AT2G45220